A compound

Properties
* Formula: C16H24N2O15P2
* Exact mass: 546.0652
* Mol weight: 546.3137

Reactions
* dTDP-4-oxo-alpha-D-xylose <=> this compound (R11466, EC 2.1.1.-)
* this compound <=> dTDP-madurosamine (R11467)

Pathways
* Polyketide sugar unit biosynthesis (map00523)
* Biosynthesis of secondary metabolites (map01110)

Name of this compound: dTDP-3-methyl-4-oxo-alpha-D-ribopyranose
KEGG compound C21362

Cross-references
* PubChem: 328082924
